Text mining of the figure suggests these Homo sapiens genes: PTS, SMAD2, SMAD3

Caption: Schematic representation of the potential mechanism by which PTS alleviates renal fibrosis. Unilateral ureteral obstruction (UUO) induces significant damage to kidney tissue, leading to the release of various inflammatory mediators, including TNF-α, TGF-β1, and IL-6. This, in turn, triggers the phosphorylation of Smad2/3 within the TGF-β1/Smad3 signaling pathway. PTS attenuate these effects by inhibiting the inflammatory response and reducing the expression of fibrosis markers, such as Col-I α-SMA, and FN
Paper: Panaxatriol saponins exert anti-renal fibrosis by suppressing TNF-α mediated inflammation and TGF-β1/Smad3 signaling pathway. Si Yi, et al. Ren Fail. 2025 Jun 19;47(1). PMC12180341, F9
Pathway figure: Potential mechanism by which PTS alleviates renal fibrosis
